Drug: Adavosertib (USAN)
KEGG drug D11361

## Properties
* Formula: C27H32N8O2
* Exact mass: 500.2648
* Mol weight: 500.60

## Efficacy
* Antineoplastic, WEE1 tyrosine kinase inhibitor

## Targets
* WEE1

## Pathways of the targets
* Cell cycle (hsa04110)

## Classification
* Target-based classification of drugs > Protein kinases > Serine/threonine kinases > Other > WEE1

## Cross-references
* CAS: 955365-80-7
* PubChem: 384585339
* ChEBI: 91414
* PDB-CCD: 8X7[PDBj]
